Reaction: (R)-carnitine + a fatty acid = an O-acyl-(R)-carnitine + H2O
Not balanced or not checked.
Compounds:
- (R)-carnitine (MNXM1105737; chebi:16347), C7H15NO3, charge 0, SMILES C[N+](C)(C)C[C@H](O)CC(=O)[O-]
- a fatty acid (MNXM1371144; chebi:28868), CO2*, charge -1, SMILES [*]C(=O)[O-]
- an O-acyl-(R)-carnitine (MNXM727535; chebi:75659), C8H14NO4*, charge 0, SMILES [*]C(=O)O[C@H](CC(=O)[O-])C[N+](C)(C)C
- H2O (WATER; mnx:WATER), H2O, charge 0, SMILES [H]O[H]

The same reaction in each source database:
- Rhea: an O-acyl-(R)-carnitine + H2O = (R)-carnitine + a fatty acid + H(+)

Names: acylcarnitine hydrolase
EC numbers: 3.1.1.28 (acylcarnitine hydrolase)
Source identifiers: Rhea 17101
MetaNetX MNXR165850
